RHEA:16641: fatty-acyl-ethyl-ester synthase

Enzyme classification: EC 3.1.1.67, fatty-acyl-ethyl-ester synthase
Equation: a long-chain fatty acyl ethyl ester + H2O = a long-chain fatty acid + ethanol + H(+)
Left side:
- a long-chain fatty acyl ethyl ester [long-chain fatty acid ethyl ester]: CHEBI:13209; formula C3H5O2R, charge 0; SMILES [1*]C(=O)OCC
- H2O [water]: CHEBI:15377; formula H2O, charge 0; SMILES O
Right side:
- a long-chain fatty acid [long-chain fatty acid anion]: CHEBI:57560; formula CO2R, charge -1; SMILES *C(=O)[O-]
- ethanol: CHEBI:16236; formula C2H6O, charge 0; SMILES CCO
- H(+) [hydron]: CHEBI:15378; formula H, charge 1; SMILES [H+]
Reaction SMILES (left to right): [1*]C(=O)OCC.[H]O[H]>>*C(=O)[O-].CCO.[H+]
Status: approved, chemically balanced.
Gene Ontology function: GO:0030339 fatty-acyl-ethyl-ester synthase activity
Cross-references: MetaCyc FATTY-ACYL-ETHYL-ESTER-SYNTHASE-RXN; KEGG R02682
Specific form of: a fatty acid ethyl ester + H2O = ethanol + a fatty acid + H(+) (RHEA:50148)
General form of 2 reaction(s):
- ethyl hexadecanoate + H2O = ethanol + hexadecanoate + H(+) (RHEA:50132)
- ethyl octadecanoate + H2O = ethanol + octadecanoate + H(+) (RHEA:50316)

Enzymes curated in Swiss-Prot (2 proteins, 2 organisms):
- Mus musculus (Mouse): Ces1d, Carboxylesterase 1D (Q8VCT4; experimental; PMID:15269189)
- Rattus norvegicus (Rat): Ces1d, Carboxylesterase 1D (P16303; experimental; PMID:1429692)

Literature: PMID:15269189, PMID:6487591, PMID:1429692
